Transcription factor: SMARCC1 (SWI/SNF related BAF chromatin remodeling complex subunit C1)
Organism: Homo sapiens
Source: CollecTRI
Content: signed transcription factor to target gene interactions collected from curated and text-mined resources

Activated targets (3):
- AR (androgen receptor): ExTRI, GEREDB; PMID 15923603, 18581278
- KLF1 (KLF transcription factor 1): GEREDB; PMID 11018012, 9778250
- RAB18 (RAB18, member RAS oncogene family): GEREDB; PMID 19033529

Targets with no sign in the literature, counted as activated by default (6):
- KLK3 (kallikrein related peptidase 3): ExTRI; PMID 15923603
- KRAS (KRas proto-oncogene, GTPase): ExTRI; PMID 15016814
- OPRM1 (opioid receptor mu 1): ExTRI; PMID 20385708
- SMARCA4 (SWI/SNF related BAF chromatin remodeling complex subunit ATPase 4): ExTRI; PMID 19785031
- SMARCB1 (SWI/SNF related BAF chromatin remodeling complex subunit B1): ExTRI; PMID 1459453, 19785031
- SMARCC1 (SWI/SNF related BAF chromatin remodeling complex subunit C1): ExTRI; PMID 15016814, 15923603
